Organism: Flavobacterium johnsoniae (strain ATCC 17061 / DSM 2064 / JCM 8514 / BCRC 14874 / CCUG 350202 / NBRC 14942 / NCIMB 11054 / UW101) (Cytophaga johnsonae)

Sub-pathway: S-adenosyl-L-methionine from L-methionine
Step 1 of 1: S-adenosylmethionine synthase, gene metK (Fjoh_1489), UniProt A5FJU1, EC 2.5.1.6
  L-methionine + ATP + H2O = S-adenosyl-L-methionine + phosphate + diphosphate [RHEA:21080]
  Cofactors: Mg(2+), K(+)
  Location: Cytoplasm
  Evidence for the pathway: by sequence model

Pathway: S-adenosyl-L-methionine biosynthesis (amino-acid biosynthesis) in Flavobacterium johnsoniae (strain ATCC 17061 / DSM 2064 / JCM 8514 / BCRC 14874 / CCUG 350202 / NBRC 14942 / NCIMB 11054 / UW101) (Cytophaga johnsonae).
